# phthalyl-amide amidohydrolase
KEGG reaction R05167

Equation:
Phthalylamide + H2O <=> Phthalate + Amine

Compounds:
- H2O (C00001, H2O)
- Amine (C00706, NH2R)
- Phthalate (C01606, C8H6O4)
- Phthalylamide (C06374, C8H6NO3R)

Substrate-product pairs:
- Phthalate / Phthalylamide (RC00162)
- Amine / Phthalylamide (RC00992)

Enzymes:
- phthalyl amidase (EC 3.5.1.79)

Cross-references:
- RHEA: 18300
